5-chloro-2-(3-(4-phenyl-3,6-dihydro-1(2H)-pyridinyl)propyl)-4(3H)-quinazolinone
Rattus norvegicus, Comparative Toxicogenomics Database, MeSH C498146

5-chloro-2-(3-(4-phenyl-3,6-dihydro-1(2H)-pyridinyl)propyl)-4(3H)-quinazolinone results in decreased activity of protein:
- Parp1 (PMID 15075382)

Interactions in context:
- 5-chloro-2-(3-(4-phenyl-3,6-dihydro-1(2H)-pyridinyl)propyl)-4(3H)-quinazolinone inhibits the reaction [PARP1 protein results in decreased abundance of NAD] (PMID 15075382)
- 5-chloro-2-(3-(4-phenyl-3,6-dihydro-1(2H)-pyridinyl)propyl)-4(3H)-quinazolinone inhibits the reaction [PARP1 protein results in increased abundance of Poly Adenosine Diphosphate Ribose] (PMID 15075382)

Effects on cell and tissue processes:
- 5-chloro-2-(3-(4-phenyl-3,6-dihydro-1(2H)-pyridinyl)propyl)-4(3H)-quinazolinone inhibits the reaction [Hydrogen Peroxide results in increased cell death], in PC12 Cells (PMID 15075382)
- 5-chloro-2-(3-(4-phenyl-3,6-dihydro-1(2H)-pyridinyl)propyl)-4(3H)-quinazolinone inhibits the reaction [[Oxygen deficiency co-treated with Blood Glucose deficiency] results in increased positive regulation of NAD+ ADP-ribosyltransferase activity], in Cerebral Cortex (PMID 15075382)
- 5-chloro-2-(3-(4-phenyl-3,6-dihydro-1(2H)-pyridinyl)propyl)-4(3H)-quinazolinone inhibits the reaction [[Oxygen deficiency co-treated with Blood Glucose deficiency] results in increased positive regulation of NAD+ ADP-ribosyltransferase activity], in Corpus Striatum (PMID 15075382)
- 5-chloro-2-(3-(4-phenyl-3,6-dihydro-1(2H)-pyridinyl)propyl)-4(3H)-quinazolinone inhibits the reaction [[[Oxygen deficiency co-treated with Blood Glucose deficiency] results in increased positive regulation of NAD+ ADP-ribosyltransferase activity] which results in decreased abundance of NAD], in Cerebral Cortex (PMID 15075382)
- 5-chloro-2-(3-(4-phenyl-3,6-dihydro-1(2H)-pyridinyl)propyl)-4(3H)-quinazolinone inhibits the reaction [[[Oxygen deficiency co-treated with Blood Glucose deficiency] results in increased positive regulation of NAD+ ADP-ribosyltransferase activity] which results in decreased abundance of NAD], in Corpus Striatum (PMID 15075382)
- 5-chloro-2-(3-(4-phenyl-3,6-dihydro-1(2H)-pyridinyl)propyl)-4(3H)-quinazolinone inhibits the reaction [[[Oxygen deficiency co-treated with Blood Glucose deficiency] results in increased positive regulation of NAD+ ADP-ribosyltransferase activity] which results in increased abundance of Poly Adenosine Diphosphate Ribose], in Cerebral Cortex (PMID 15075382)
- 5-chloro-2-(3-(4-phenyl-3,6-dihydro-1(2H)-pyridinyl)propyl)-4(3H)-quinazolinone inhibits the reaction [Hydrogen Peroxide results in increased positive regulation of NAD metabolic process], in PC12 Cells (PMID 15075382)
- 5-chloro-2-(3-(4-phenyl-3,6-dihydro-1(2H)-pyridinyl)propyl)-4(3H)-quinazolinone inhibits the reaction [[Hydrogen Peroxide results in increased positive regulation of NAD metabolic process] which results in decreased abundance of NAD], in PC12 Cells (PMID 15075382)
